Letermovir Action Pathway (SMP0126014, PW127588)

Organism: Homo sapiens
Category: Metabolite Pathway / Drug Action

Description
Letermovir is an antiviral medication that treats cytomegalovirus (CMV) infections and disease in adult CMV-seropositive recipients of an allogeneic hematopoietic stem cell transplant.It was approved by the FDA on November 8, 2017 and is the first of the DNA terminase complex inhibitors for CMV. Cytomegalovirus requires a DNA terminase complex for processing of viral DNA. This complex consists of multiple subunits (pUL51, pUL56, and pUL89). Viral DNA is produced in a single repeating strand which is cut by the DNA terminase complex into individual genomes which can then be packaged into the mature viral particles. Letemovir inhibits the DNA terminase complex, preventing the viral DNA from cutting the DNA and packaging it inside the viral capsid. Thie produces immature, non-infective viruses.

Proteins
serine/threonine protein kinase

Genes in the diagram
CDR20291_0805

Compounds and other labels in the diagram
Glycoprotein; Inhibition; Protein; Ribosome

References
PMID 19136435, PMID 28345163, PMID 21752907, PMID 29107686, PMID 28356534, PMID 29126136